Organism: Homo sapiens
Source: CellChatDB v2

Ligand -> receptor pairs (+ joins subunits):
APP -> CD74 (cell-cell contact; PMID 19849849)
APP -> SORL1 (cell-cell contact; PMID 24523320)
APP -> TNFRSF21 (cell-cell contact; PMID 33075465)
APP -> TREM2+TYROBP (cell-cell contact; PMID 27477013)

Ligand-side genes: APP (Amyloid-beta precursor protein)
Receptor genes: CD74 (HLA class II histocompatibility antigen gamma chain); SORL1 (Sortilin-related receptor); TNFRSF21 (Tumor necrosis factor receptor superfamily member 21); TREM2 (Triggering receptor expressed on myeloid cells 2); TYROBP (TYRO protein tyrosine kinase-binding protein)

Signalling family: APP signalling